BAY 58-2667
Homo sapiens, Comparative Toxicogenomics Database, MeSH C480588

Interactions in context:
- [BAY 58-2667 co-treated with 1H-(1,2,4)oxadiazolo(4,3-a)quinoxalin-1-one] results in increased activity of [GUCY1A1 protein binds to GUCY1B1 protein] (PMID 22171090)
- BAY 58-2667 results in increased activity of [GUCY1A1 protein binds to GUCY1B1 protein] (PMID 22171090)
- dicyanocobinamide promotes the reaction [BAY 58-2667 results in increased activity of [GUCY1A1 protein binds to GUCY1B1 protein]] (PMID 22171090)
